MNXR177023: alpha-1,6-mannosyl-glycoprotein beta-1,2-N-acetylglucosaminyltransferase

Reaction: UDP (MNXM1102128) + H(+) (MNXM1) + ACETYL-GLUCOSAMINYL-ETCETERA-MANNOSYL-R (MNXM491026) = UDP-N-acetyl-alpha-D-glucosamine (MNXM1104529) + MANNOSYL-ETCETERA-MANNOSYL-R (MNXM531680)
Mass and charge balanced.
EC numbers: 2.4.1.143 (alpha-1,6-mannosyl-glycoprotein 2-beta-N-acetylglucosaminyltransferase)

The same reaction in each source database:
- ModelSEED rxn24490 (alpha-1,6-mannosyl-glycoprotein beta-1,2-N-acetylglucosaminyltransferase; II; N-glycosyl-oligosaccharide-glycoprotein N-acetylglucosaminyltransferase; RXN-7869.c): UDP-N-acetylglucosamine + MANNOSYL-ETCETERA-MANNOSYL-R = UDP + ACETYL-GLUCOSAMINYL-ETCETERA-MANNOSYL-R
- ModelSEED rxn38438 (alpha-1,6-mannosyl-glycoprotein beta-1,2-N-acetylglucosaminyltransferase; II; N-glycosyl-oligosaccharide-glycoprotein N-acetylglucosaminyltransferase; RXN-7869.e): UDP-N-acetylglucosamine + MANNOSYL-ETCETERA-MANNOSYL-R = UDP + ACETYL-GLUCOSAMINYL-ETCETERA-MANNOSYL-R
